Caption: Schematic representation of NAC regulation in plant abiotic stress tolerance. Upon encountering stress, the NAC gene is induced by ABA dependent/independent pathway, which in turn binds to the promoter sequences of other genes (COR, DREB etc.), thereby regulating ROS, GSTF, FT expression. On the other hand, accumulation of unfolded/misfolded proteins triggers unfolded protein response (UPR) in the ER. Thus, membrane bound NAC domain proteins (NTLs) are activated by ER stress and undergo conformational changes (TMD cleavage) to modulate the expression of stress-induced gene. NTLs thus, plays important role in communicating ER stress signaling from PM to nucleus to mitigate the ER stress. NACRS NAC recognition site/sequence, COR Cold regulated, RD responsive to desiccation, ER endoplasmic reticulum, NTL NAC with Transmembrane Motif 1″-Like, TMD transmembrane domain, AREB abscisic acid-responsive element-binding protein, DREB drought-responsive element-binding, ROS reactive oxygen species, GSTF glutathione S-transferase; FT flowering locus T; UPR unfolded protein response, PM plasma membrane
Paper: The biotechnological importance of the plant-specific NAC transcription factor family in crop improvement. Sadhana Singh, et al. J Plant Res. 2021;134(3):475-495. PMC8106581, F4
Pathway figure: NAC regulation in plant abiotic stress tolerance
